Curated chemical-gene interactions, Comparative Toxicogenomics Database
Organism: Xenopus laevis

Interactions in context:
- the compound binds to and results in increased activity of ESR1.L protein (PMID 33049310)
- the compound binds to and results in increased activity of ESR2.L protein (PMID 33049310)

Compound: propylparaben (MeSH C006068)
